Pathway: 1-deoxy-D-xylulose 5-phosphate biosynthesis
Organism: Parasynechococcus marenigrum (strain WH8102)

Class: Metabolic intermediate biosynthesis

Sub-pathway: 1-deoxy-D-xylulose 5-phosphate from D-glyceraldehyde 3-phosphate and pyruvate
Step 1 of 1: 1-deoxy-D-xylulose-5-phosphate synthase, gene dxs (SYNW1292), UniProt Q7U6P6, EC 2.2.1.7
  D-glyceraldehyde 3-phosphate + pyruvate + H(+) = 1-deoxy-D-xylulose 5-phosphate + CO2 [RHEA:12605]
  Cofactors: Mg(2+), thiamine diphosphate
  Function: Catalyzes the acyloin condensation reaction between C atoms 2 and 3 of pyruvate and glyceraldehyde 3-phosphate to yield 1-deoxy-D-xylulose-5-phosphate (DXP).
  Evidence for the pathway: by sequence model
